Hydrocortisone
Rattus norvegicus, Comparative Toxicogenomics Database, MeSH D006854

Hydrocortisone results in increased expression of mRNA:
- Cyp2b1, Cyp2e1, Cyp3a2, Cyp3a23-3a1, Cyp4a1, Ugt2b1 (PMID 10476907)
- Arg1, Pck1, Tat (PMID 26647222)
- Errfi1 (PMID 1472065)
- Gclc (PMID 10978506)
- Gsta2 (PMID 11502894)
- Mt1a (PMID 6687866)

Hydrocortisone results in increased expression of protein:
- Cyp2b1, Cyp2e1, Cyp3a23-3a1 (PMID 10476907)
- Ptgs2 (PMID 18650268)

Hydrocortisone results in increased activity of protein:
- Nr3c1 (PMID 22606287)
- Pck1 (PMID 6476976)
- Tat (PMID 16267830)

Hydrocortisone results in decreased phosphorylation of protein:
- Akt1 (PMID 15187100)

Hydrocortisone binds to protein:
- Ar (PMID 14565775)

Hydrocortisone results in decreased activity of protein:
- Cs (PMID 6476976)

Hydrocortisone results in decreased expression of protein:
- Cyp1b1 (PMID 8674863)

Hydrocortisone results in decreased expression of mRNA:
- Gsta2 (PMID 10476907)

Interactions in context:
- Methoxychlor inhibits the reaction [Hydrocortisone results in increased expression of ARG1 mRNA] (PMID 26647222)
- Mifepristone inhibits the reaction [Hydrocortisone results in increased expression of ARG1 mRNA] (PMID 26647222)
- o,p'-DDT inhibits the reaction [Hydrocortisone results in increased expression of ARG1 mRNA] (PMID 26647222)
- Hydrocortisone inhibits the reaction [Doxorubicin results in increased activity of CASP3 protein] (PMID 15755911)
- Hydrocortisone inhibits the reaction [IL1B protein results in increased expression of CCL2 mRNA] (PMID 25851902)
- Hydrocortisone inhibits the reaction [IL1B protein results in increased secretion of CCL2 protein] (PMID 25851902)
- Hydrocortisone inhibits the reaction [Bleomycin results in increased expression of COL1A1 mRNA] (PMID 17434272)
- Hydrocortisone inhibits the reaction [Bleomycin results in increased expression of COL1A1 protein] (PMID 17434272)
- Dactinomycin inhibits the reaction [Hydrocortisone results in decreased activity of CS protein] (PMID 6476976)
- [Estradiol co-treated with Progesterone co-treated with Hydrocortisone co-treated with PRL protein] inhibits the reaction [benz(a)anthracene results in increased expression of CYP1A1 protein] (PMID 8674863)
- [Estradiol co-treated with Progesterone co-treated with Hydrocortisone co-treated with PRL protein] inhibits the reaction [benz(a)anthracene results in increased expression of CYP1B1 protein] (PMID 8674863)
- Hydrocortisone inhibits the reaction [benz(a)anthracene results in increased expression of CYP1B1 mRNA] (PMID 8674863)
- Hydrocortisone inhibits the reaction [benz(a)anthracene results in increased expression of CYP1B1 protein] (PMID 8674863)
- Hydrocortisone inhibits the reaction [sulforaphane results in increased expression of GSTA2 mRNA] (PMID 22606287)
- HSD11B1 protein affects the susceptibility to Hydrocortisone (PMID 22606287)
- [HSD11B1 protein affects the susceptibility to Hydrocortisone] which results in decreased activity of NFE2L2 protein (PMID 22606287)
- Hydrocortisone inhibits the reaction [Colforsin promotes the reaction [Glucose results in increased secretion of INS1 protein]] (PMID 25851902)
- Hydrocortisone inhibits the reaction [Hydrogen Peroxide promotes the reaction [sulforaphane results in increased expression of NFE2L2 protein]] (PMID 22606287)
- Hydrocortisone inhibits the reaction [sulforaphane results in increased activity of NFE2L2 protein] (PMID 22606287)
- Hydrocortisone inhibits the reaction [sulforaphane results in increased expression of NFE2L2 protein] (PMID 22606287)
- Hydrocortisone inhibits the reaction [Bleomycin results in increased expression of NOS2 mRNA] (PMID 17434272)
- Hydrocortisone inhibits the reaction [Bleomycin results in increased expression of NOS2 protein] (PMID 17434272)
- Hydrocortisone inhibits the reaction [Hydrogen Peroxide promotes the reaction [sulforaphane results in increased expression of NQO1 protein]] (PMID 22606287)
- Hydrocortisone inhibits the reaction [sulforaphane results in increased expression of NQO1 mRNA] (PMID 22606287)
- Hydrocortisone inhibits the reaction [sulforaphane results in increased expression of NQO1 protein] (PMID 22606287)
- Hydrocortisone promotes the reaction [[NR3C1 protein binds to TAT promoter] which results in increased expression of TAT mRNA] (PMID 22465009)
- NR3C1 protein binds to Hydrocortisone (PMID 1597467)
- 3-phenoxybenzoic acid inhibits the reaction [Hydrocortisone results in increased expression of PCK1 mRNA] (PMID 26647222)
- bifenthrin inhibits the reaction [Hydrocortisone results in increased expression of PCK1 mRNA] (PMID 26647222)
- Dactinomycin inhibits the reaction [Hydrocortisone results in increased activity of PCK1 protein] (PMID 6476976)
- DDT inhibits the reaction [Hydrocortisone results in increased expression of PCK1 mRNA] (PMID 26647222)
- Dichlorodiphenyl Dichloroethylene inhibits the reaction [Hydrocortisone results in increased expression of PCK1 mRNA] (PMID 26647222)
- Methoxychlor inhibits the reaction [Hydrocortisone results in increased expression of PCK1 mRNA] (PMID 26647222)
- Mifepristone inhibits the reaction [Hydrocortisone results in increased expression of PCK1 mRNA] (PMID 26647222)
- o,p'-DDT inhibits the reaction [Hydrocortisone results in increased expression of PCK1 mRNA] (PMID 26647222)
- [Estradiol co-treated with Progesterone co-treated with Hydrocortisone co-treated with PRL protein] affects the metabolism of 9,10-Dimethyl-1,2-benzanthracene (PMID 8674863)
- Mifepristone inhibits the reaction [Hydrocortisone results in increased expression of PTGS2 protein] (PMID 18650268)
- Hydrocortisone results in increased cleavage of and results in increased activity of and affects the localization of SERPINB1A protein modified form (PMID 25447644)
- beryllium sulfate inhibits the reaction [Hydrocortisone results in increased expression of TAT protein] (PMID 6120038)
- cypermethrin inhibits the reaction [Hydrocortisone results in increased expression of TAT mRNA] (PMID 26647222)
- Diethylnitrosamine inhibits the reaction [Hydrocortisone results in increased activity of TAT protein] (PMID 16267830)
- Methoxychlor inhibits the reaction [Hydrocortisone results in increased expression of TAT mRNA] (PMID 26647222)
- Methyldimethylaminoazobenzene inhibits the reaction [Hydrocortisone results in increased activity of TAT protein] (PMID 16267830)
- Mifepristone inhibits the reaction [Hydrocortisone results in increased expression of TAT mRNA] (PMID 26647222)
- N-dichlorofluoromethylthio-N',N'-dimethyl-N-p-tolylsulfamide inhibits the reaction [Hydrocortisone results in increased expression of TAT mRNA] (PMID 26647222)
- o,p'-DDT inhibits the reaction [Hydrocortisone results in increased expression of TAT mRNA] (PMID 26647222)
- Hydrocortisone inhibits the reaction [Bleomycin results in increased expression of TGFB1 mRNA] (PMID 17434272)
- Hydrocortisone inhibits the reaction [Bleomycin results in increased expression of TGFB1 protein] (PMID 17434272)

Effects on cell and tissue processes:
- Hydrocortisone results in increased glomerular filtration, in Kidney (PMID 574262)
- Hydrocortisone affects gluconeogenesis, in Liver (PMID 175663)
- Glucose inhibits the reaction [Hydrocortisone inhibits the reaction [Calcimycin results in increased histamine secretion mediated by immunoglobulin]], in Mast Cells, Cells, Cultured (PMID 6199955)
- Glucose inhibits the reaction [Hydrocortisone inhibits the reaction [p-Methoxy-N-methylphenethylamine results in increased histamine secretion mediated by immunoglobulin]], in Mast Cells, Cells, Cultured (PMID 6199955)
- Hydrocortisone inhibits the reaction [Calcimycin results in increased histamine secretion mediated by immunoglobulin], in Mast Cells, Cells, Cultured (PMID 6199955)
- Hydrocortisone inhibits the reaction [p-Methoxy-N-methylphenethylamine results in increased histamine secretion mediated by immunoglobulin], in Mast Cells, Cells, Cultured (PMID 6199955)
- [daidzein affects hormone metabolic process] which results in decreased abundance of Hydrocortisone, in Plasma (PMID 39954026)
- Hydrocortisone results in decreased lipid biosynthetic process, in Adipocytes, Cells, Cultured (PMID 3894560)
- Hydrocortisone results in increased negative regulation of transcription by RNA polymerase II, in Insulin-Secreting Cells, Cell Line, Tumor (PMID 25851902)
- Hydrocortisone results in increased positive regulation of cell death, in Retina (PMID 25447644)
- [Cullen corylifolium extract results in increased positive regulation of cortisol secretion] which results in increased abundance of Hydrocortisone, in Adrenal Glands, Serum (PMID 30889421)
- Hydrocortisone results in increased positive regulation of glucocorticoid mediated signaling pathway, in Insulin-Secreting Cells, Cell Line, Tumor (PMID 25851902)
- Hydrocortisone inhibits the reaction [Colforsin results in increased positive regulation of insulin secretion involved in cellular response to glucose stimulus], in Insulin-Secreting Cells, Cell Line, Tumor (PMID 25851902)
- Hydrocortisone results in decreased positive regulation of insulin secretion involved in cellular response to glucose stimulus, in Insulin-Secreting Cells, Cell Line, Tumor (PMID 25851902)
- Hydrocortisone results in increased positive regulation of transcription by RNA polymerase II, in Insulin-Secreting Cells, Cell Line, Tumor (PMID 25851902)
- Hydrocortisone results in decreased regulation of cell size, in Pancreas, Exocrine (PMID 2462917)
- Hydrocortisone results in increased regulation of heart rate, in Heart (PMID 2948201)
- [Soot affects regulation of metabolic process] which results in increased abundance of Hydrocortisone, in Serum (PMID 31437482)
- Hydrocortisone results in increased regulation of organ growth, in Pancreas (PMID 2462917)
- Hydrocortisone results in increased renal sodium excretion, in Urinary Tract (PMID 16958216)
- [Atorvastatin results in decreased steroid biosynthetic process] which results in decreased abundance of Hydrocortisone, in Adrenal Glands (PMID 29574565)
- [ammonium 2,3,3,3-tetrafluoro-2-(heptafluoropropoxy)-propanoate affects steroid metabolic process] which results in increased abundance of Hydrocortisone, in Liver (PMID 38583503)
